An enzyme

Reaction
ferroheme o + H2O + 2 acceptor = ferroheme a + 2 reduced acceptor (overall reaction)
(1a) ferroheme o + H2O + acceptor = ferroheme i + reduced acceptor
(1b) ferroheme i + H2O + acceptor = hydroxyferroheme i + reduced acceptor
(1c) hydroxyferroheme i = ferroheme a + H2O (spontaneous)

Reactions in KEGG
Heme O + H2O + 2 Acceptor <=> Heme A + 2 Reduced acceptor (R07412)
Heme I + Acceptor + H2O <=> Hydroxyheme I + Reduced acceptor (R12682)
Hydroxyheme I <=> Heme A + H2O (R12683)

Substrates
ferroheme o; H2O; acceptor; ferroheme i; hydroxyferroheme i

Products
ferroheme a; reduced acceptor; ferroheme i; hydroxyferroheme i; H2O

Pathways
Porphyrin metabolism (map00860)
Metabolic pathways (map01100)
Biosynthesis of secondary metabolites (map01110)

This enzyme is heme a synthase.
EC 1.17.99.9
Class: Oxidoreductases > Acting on CH or CH2 groups > With unknown physiological acceptors
Systematic name: ferroheme o:acceptor C-81-oxidoreductase (heme a-forming)
Also called: COX15 (gene name); ctaA (gene name)

Comment
Contains a heme b cofactor. The enzyme catalyses the conversion of heme o to heme a by two successive hydroxylations of the methyl group at C-8, using water as the oxygen source. The first hydroxylation forms heme i, the second hydroxylation results in an unstable dihydroxymethyl group, which spontaneously dehydrates, resulting in the formyl group of heme a [2,4]. The electrons produced by the reaction are transferred to a heme b cofactor [6]. However, the electron acceptor that is used to restore the heme b cofactor to its oxidized state is still not known (both a thioredoxin-like protein and menaquinol have been proposed).

Orthologs
heme a synthase (COX15, ctaA, K02259): human COX15; budding yeast COX15; Arabidopsis COX15

History
EC 1.17.99.9 created 2020

References
Barros MH et al. Involvement of mitochondrial ferredoxin and Cox15p in hydroxylation of heme O. FEBS Lett 492:133-8 (2001) PMID:11248251
Brown KR et al. Identification of novel hemes generated by heme A synthase: evidence for two successive monooxygenase reactions. Biochemistry 41:10906-13 (2002) PMID:12206660
Brown KR et al. Heme A synthase does not incorporate molecular oxygen into the formyl group of heme A. Biochemistry 43:8616-24 (2004) PMID:15236569
Hederstedt L et al. Heme A synthase enzyme functions dissected by mutagenesis of Bacillus subtilis CtaA. J Bacteriol 187:8361-9 (2005) PMID:16321940
Hederstedt L. Heme A biosynthesis. Biochim Biophys Acta 1817:920-7 (2012) PMID:22484221
Niwa S et al. Crystal structure of heme A synthase from Bacillus subtilis. Proc Natl Acad Sci U S A 115:11953-11957 (2018) PMID:30397130
